Pathway figure: Triadic anatomical encoder architecture with cross-modal fusion
Paper: HoloTrauma 3X Triadic AI Co reasoning for robot assisted emergency maxillofacial reconstruction. Qiao Zhou, et al. NPJ Digit Med. 2026;9(NA). PMC13249961, F7

Caption: a CBCT volumetric pathway: 3D patches (8 × 8 × 8) undergo learnable projection (Np × 512), ten transformer encoder layers (Lv = 10), hierarchical pooling, attention-weighted pooling, and global average pooling to yield /documentclass[12pt]{minimal} /usepackage{amsmath} /usepackage{wasysym} /usepackage{amsfonts} /usepackage{amssymb} /usepackage{amsbsy} /usepackage{mathrsfs} /usepackage{upgreek} /setlength{/oddsidemargin}{-69pt} /begin{document}$${{/bf{f}}}_{v}/in {{/mathbb{R}}}^{512}$$/end{document}fv∈R512; (b) dental cast pathway: point features (Nd × 3) pass through four PointNet++ set abstraction layers (SA-1 to SA-4) with FPS, ball query (r = 0.12, 0.25, 0.5, 1.0), local transformer blocks, and max pooling to yield fd; (c) cephalometric pathway: ResNet-34 with five stages of residual blocks and weighted pooling produces /documentclass[12pt]{minimal} /usepackage{amsmath} /usepackage{wasysym} /usepackage{amsfonts} /usepackage{amssymb} /usepackage{amsbsy} /usepackage{mathrsfs} /usepackage{upgreek} /setlength{/oddsidemargin}{-69pt} /begin{document}$${{/bf{f}}}_{c}/in {{/mathbb{R}}}^{256}$$/end{document}fc∈R256; (d) cross-modal transformer fuses all pathways via query-key-value attention (Qv, Kd, Vd) and an MLP (4 × 256 → 1024) to produce the unified triadic feature /documentclass[12pt]{minimal} /usepackage{amsmath} /usepackage{wasysym} /usepackage{amsfonts} /usepackage{amssymb} /usepackage{amsbsy} /usepackage{mathrsfs} /usepackage{upgreek} /setlength{/oddsidemargin}{-69pt} /begin{document}$${{/bf{f}}}_{{/rm{triad}}}/in {{/mathbb{R}}}^{1024}$$/end{document}ftriad∈R1024
